MNXR205843: reaction in the MetaNetX namespace

Reaction: indoxyl + H(+) + NADPH = NADP(+) + indole + H2O
Mass and charge balanced.
Compounds:
- indoxyl (MNXM1368771; chebi:17840), C8H7NO, charge 0, SMILES OC1=CNC2=CC=CC=C12
- H(+) (MNXM1; mnx:PROTON), H, charge 1, SMILES [H+]
- NADPH (MNXM738702; chebi:57783), C21H26N7O17P3, charge -4, SMILES NC(=O)C1=CN([C@@H]2O[C@H](COP(=O)([O-])OP(=O)([O-])OC[C@H]3O[C@@H](N4C=NC5=C4N=CN=C5N)[C@H](OP(=O)([O-])[O-])[C@@H]3O)[C@@H](O)[C@H]2O)C=CC1
- NADP(+) (MNXM5; chebi:58349), C21H25N7O17P3, charge -3, SMILES NC(=O)C1=CC=C[N+]([C@@H]2O[C@H](COP(=O)([O-])OP(=O)([O-])OC[C@H]3O[C@@H](N4C=NC5=C4N=CN=C5N)[C@H](OP(=O)([O-])[O-])[C@@H]3O)[C@@H](O)[C@H]2O)=C1
- indole (MNXM735090; chebi:16881), C8H7N, charge 0, SMILES C1=CC2=C(C=C1)NC=C2
- H2O (WATER; mnx:WATER), H2O, charge 0, SMILES [H]O[H]

The same reaction in each source database:
- VMH INDOXYLF: Water + Nicotinamide adenine dinucleotide phosphate + Indole => 2 h + Nicotinamide adenine dinucleotide phosphate - reduced + Indoxyl
